Reaction: a (2E)-docos-2-enoyl-[acp domain within a fatty acid synthase] + H(+) + NADPH = a docosanoyl-[acp domain within a fatty acid synthase] + NADP(+)
Mass and charge balanced.
Compounds:
- a (2E)-docos-2-enoyl-[acp domain within a fatty acid synthase] (MNXM1134308; metacycM:Docos-2-enoyl-TYPE-I-FAS-ACPs), C36H65N3O9PS*2, charge -1, SMILES [*]N[C@@H](COP(=O)([O-])OCC(C)(C)[C@@H](O)C(=O)NCCC(=O)NCCSC(=O)/C=C/CCCCCCCCCCCCCCCCCCC)C([*])=O
- H(+) (MNXM1; mnx:PROTON), H, charge 1, SMILES [H+]
- NADPH (MNXM738702; chebi:57783), C21H26N7O17P3, charge -4, SMILES NC(=O)C1=CN([C@@H]2O[C@H](COP(=O)([O-])OP(=O)([O-])OC[C@H]3O[C@@H](N4C=NC5=C4N=CN=C5N)[C@H](OP(=O)([O-])[O-])[C@@H]3O)[C@@H](O)[C@H]2O)C=CC1
- a docosanoyl-[acp domain within a fatty acid synthase] (MNXM1134930; metacycM:docosanoyl-TYPE-I-FAS-ACPs), C36H67N3O9PS*2, charge -1, SMILES [*]N[C@@H](COP(=O)([O-])OCC(C)(C)[C@@H](O)C(=O)NCCC(=O)NCCSC(=O)CCCCCCCCCCCCCCCCCCCCC)C([*])=O
- NADP(+) (MNXM5; chebi:58349), C21H25N7O17P3, charge -3, SMILES NC(=O)C1=CC=C[N+]([C@@H]2O[C@H](COP(=O)([O-])OP(=O)([O-])OC[C@H]3O[C@@H](N4C=NC5=C4N=CN=C5N)[C@H](OP(=O)([O-])[O-])[C@@H]3O)[C@@H](O)[C@H]2O)=C1

The same reaction in each source database:
- MetaCyc: a docosanoyl-[acp domain within a fatty acid synthase] + NADP+ <= a (2E)-docos-2-enoyl-[acp domain within a fatty acid synthase] + NADPH + H+

Names: fatty-acyl-CoA synthase system
EC numbers: 2.3.1.86 (fatty-acyl-CoA synthase system)
Source identifiers: MetaCyc RXN-21726
MetaNetX MNXR193365
